Drug: Zidesamtinib (USAN/INN)
KEGG drug D12899

Properties:
Formula: C22H22FN7O
Exact mass: 419.1870
Mol weight: 419.45

Efficacy:
Antineoplastic, Tyrosine kinase inhibitor

Targets:
ROS1

Class:
Antineoplastic
DG01918  Tyrosine kinase inhibitor

Classification:
Drug groups > Antineoplastic > DG01918  Tyrosine kinase inhibitor
Target-based classification of drugs > Protein kinases > Receptor tyrosine kinases (RTK) > INSR family > ROS1

Cross-references:
CAS: 2739829-00-4
PubChem: 497621312
